Relations of Homo sapiens SPDYE5 in Comparative Toxicogenomics Database, through Pathway Commons

SPDYE5 is affected by 2-palmitoylglycerol [PMID 37199045]; Lactic Acid [PMID 30851411]; cadmium atom [PMID 24376830]; pentanal [PMID 26079696].